(R)-2-Hydroxypropyl-CoM
KEGG compound C11496
Also called: 2-(R)-Hydroxypropyl-CoM

Properties:
* Formula: C5H12O4S2
* Exact mass: 200.0177
* Mol weight: 200.28

Reactions:
* (R)-2-Hydroxypropyl-CoM + NAD+ <=> 2-Oxopropyl-CoM + NADH + H+ (R05689, EC 1.1.1.268)
* (R)-2-Hydroxypropyl-CoM <=> (2R)-1,2-Epoxypropane + Coenzyme M (R05761, EC 4.4.1.23)

Cross-references:
* PubChem: 13666
* ChEBI: 18354
* J-GLOBAL: J2.774.686A
